Proposed model showing the suppressive mechanisms of Maackiain in RANKL‐activated NF‐KB and NFATc1 signalling pathways
Maackiain dampens osteoclastogenesis via attenuating RANKL‐stimulated NF‐κB signalling pathway and NFATc1 activity. Yuhao Liu, et al. J Cell Mol Med. 2020 Nov;24(21):12308-12317. PMC7686960, F6

Proposed model showing the suppressive mechanisms of Maackiain in RANKL‐activated NF‐κB and NFATc1 signalling pathways

Automatic matches of the figure's words to Homo sapiens gene names (unchecked): NFATC1, CTSK, ACP5, MMP9
Automatic matches of the figure's words to Mus musculus gene names (unchecked): Nfatc1, Ctsk, Acp5, Mmp9
